4-ADNT glucoside (cpd22688) in ModelSEED biochemistry

formula C13H17N3O9, charge 0, mass 359.0; SMILES Cc1c([N+](=O)[O-])cc(NC2O[C@H](CO)[C@@H](O)[C@H](O)[C@H]2O)cc1[N+](=O)[O-]; InChIKey YGGQRUODYYKCTL-HENWMNBSSA-N

Synonyms: 4-amino-2,6-dinitrotoluene glucoside

MetaCyc CPD-10456

Formed in:
- 4-Amino-2,6-dinitrotoluene + UDP-GLUCOSE => UDP + H+ + 4-ADNT glucoside (rxn25810)
- UDP-glucose + 4-Amino-2,6-dinitrotoluene => UDP + H+ + 4-ADNT glucoside (rxn37430)